Kinetic measurements of one enzymatic reaction
Enterococcus faecium: Acting on carbon-nitrogen bonds, other than peptide bonds (EC 3.5). Source: Identification of glucoselysine-6-phosphate deglycase, an enzyme involved in the metabolism of the fructation product glucoselysine (PMID 16153181).
  forward direction; recombinant; pH 7.1; Km(Glucoselysine 6-phosphate) 0.0004 M, Vmax 5e-05 mol s^-1 g^-1

Reaction: H2O + Glucoselysine 6-phosphate <-> L-Lysine + Fructose 6-phosphate (SABIO-RK)
MetaNetX Reaction: MNXR130862